Organism: Saccharomyces cerevisiae S288C
Source: YHTP2008, clusters from affinity purification and mass spectrometry

Subunits:
ELA1
TYS1

Related known complex: transcription elongation factor complex; Ela1p-Elc1p Heterodimer

Complex: High-throughput cluster 265